EC 4.1.2.38: benzoin aldolase

Reaction catalysed:
- benzoin = 2 benzaldehyde
Other names: 2-hydroxy-1,2-diphenylethanone benzaldehyde-lyase; benzaldehyde lyase
Class: Lyases (EC 4.-.-.-) > Carbon-carbon lyases (EC 4.1.-.-) > Aldehyde-lyases (EC 4.1.2.-)
Rhea reactions: benzoin = 2 benzaldehyde (RHEA:21460)
Cofactors recorded on its proteins: a metal cation (1), thiamine diphosphate (1)

Swiss-Prot proteins (1 in 1 organisms):
- Pseudomonas fluorescens: bznB (P51853)
